MNXR160410: Transport of 1-Docosatetraenoylglycerophosphocholine (Delta 7, 10, 13, 16), Sn1-Lpc (22:4)

Reaction: H(+) (MNXM1) [side 1] + ADP (MNXM40333) [side 1] + 1-Docosatetraenoylglycerophosphocholine (Delta 7, 10, 13, 16), Sn1-Lpc (22:4) (MNXM744815) [side 2] + phosphate (MNXM9) [side 1] = ATP (MNXM3) [side 1] + 1-Docosatetraenoylglycerophosphocholine (Delta 7, 10, 13, 16), Sn1-Lpc (22:4) (MNXM744815) [side 1] + H2O (WATER) [side 1]
Mass and charge balanced. Transport between compartments.
Compounds:
- H(+) (MNXM1; mnx:PROTON), H, charge 1, SMILES [H+]
- ADP (MNXM40333; chebi:456216), C10H12N5O10P2, charge -3, SMILES NC1=NC=NC2=C1N=CN2[C@@H]1O[C@H](COP(=O)([O-])OP(=O)([O-])[O-])[C@@H](O)[C@H]1O
- 1-Docosatetraenoylglycerophosphocholine (Delta 7, 10, 13, 16), Sn1-Lpc (22:4) (MNXM744815; biggM:pcholn224_hs), C30H55NO7P, charge 1, SMILES CCCCC/C=C/C/C=C/C/C=C/C/C=C/CCCCCC(=O)OC[C@@H](O)COP(=O)(O)OCC[N+](C)(C)C
- phosphate (MNXM9; chebi:43474), HO4P, charge -2, SMILES [H]OP(=O)([O-])[O-]
- ATP (MNXM3; chebi:30616), C10H12N5O13P3, charge -4, SMILES NC1=NC=NC2=C1N=CN2[C@@H]1O[C@H](COP(=O)([O-])OP(=O)([O-])OP(=O)([O-])[O-])[C@@H](O)[C@H]1O
- H2O (WATER; mnx:WATER), H2O, charge 0, SMILES [H]O[H]

The same reaction in each source database:
- BiGG PCHOLN224_HSABCt (Transport of 1-Docosatetraenoylglycerophosphocholine (Delta 7, 10, 13, 16), Sn1-Lpc (22:4)): ADP C10H12N5O10P2 [cytosol] + H+ [cytosol] + Phosphate [cytosol] + 1-Docosatetraenoylglycerophosphocholine (Delta 7, 10, 13, 16), Sn1-Lpc (22:4) [extracellular] = ATP C10H12N5O13P3 [cytosol] + H2O H2O [cytosol] + 1-Docosatetraenoylglycerophosphocholine (Delta 7, 10, 13, 16), Sn1-Lpc (22:4) [cytosol]
